GGTLC1 (Homo sapiens): relations recorded in Comparative Toxicogenomics Database

GGTLC1 is affected by [6]-Shogaol [PMID 25148906]; benzo[a]pyrene [PMID 22316170, 27901495]; benzo[e]pyrene [PMID 30157460]; bis(2-ethylhexyl) phthalate [PMID 28412506]; calcitriol [PMID 21592394]; copper(II) sulfate [PMID 19549813]; hydrogen peroxide [PMID 20044591]; methapyrilene [PMID 30157460]; testosterone [PMID 21592394]; valproic acid [PMID 23527032, 29154799].